Pathway figure: Immunosuppressive drugs for corneal transplantation and their sites of action in the immune system
Paper: Corneal xenotransplantation: Where are we standing?. Chang Ho Yoon, et al. Prog Retin Eye Res. 2021 Jan;80:100876-100876. PMC7396149, F4
Text mining of the figure suggests these Homo sapiens genes: CTLA4, CD80, CD28, CD40, CS, APC, MTOR
Text mining of the figure suggests these Mus musculus genes: fc, Ctla4, Cd80, Cd28, Cd40, Cs, Apc, Mtor

Caption: Immunosuppressive drugs for corneal transplantation and their sites of action in the immune system. There are various kinds of immunosuppressive drugs that have been used in high-risk corneal allotransplantation or pig-to-non-human primate (NHP) corneal transplantation experiments. Most of these drugs target interactions between T cells and antigen-presenting cells or intracellular pathway involved in T cell activation. Drugs highlighted with a red-colored text are potential candidates for corneal xenotransplantation clinical trials, of which efficacy and safety have been proven in pig-to-NHP corneal transplantation studies. Abbreviations: AP-1: activating protein-1, APC: antigen presenting cell, CS: corticosteroid, CsA: cyclosporine A, CTLA: cytotoxic T lymphocyte antigen, FKBP: FK506-binding protein, G1: cell cycle gap phase 1, G2: cell cycle gap phase 2, IVIG: intravenous immunoglobulin, M: cell cycle mitosis phase, MHC: major histocompatibility complex, MPA: mycophenolic acid, mTOR: mammalian target of rapamycin, NFAT: nuclear factor of activated T cells, NF-κB: nuclear factor kappa-light-chain-enhancer of activated B cells, TCR: T cell receptor, S: cell cycle synthesis phase. . (For interpretation of the references to color in this figure legend, the reader is referred to the Web version of this article.)
